Target: DNAH10
Organism: Homo sapiens
Identifier: Q8IVF4
Protein name: Dynein axonemal heavy chain 10

Regulation collected from pathway and interaction resources:
1. AR (Androgen receptor) regulates transcription of DNAH10 [HTRIdb; PMID 20610535]

Intercellular roles and location: intracellular